# UGT1A4 substrate
KEGG drug group DG03182

[Class]
- Metabolizing enzyme substrate
- DG02924  UGT substrate

[Members]
- D06273  Imidafenacin (JAN/INN)  <JP>
- Tecovirimat
- D09390  Tecovirimat (USAN/INN)
- D11557  Tecovirimat hydrate (JAN)  <JP/US>
- D10560  Idelalisib (JAN/USAN/INN)  <US>
- Pexidartinib
- D11270  Pexidartinib (USAN/INN)
- D11271  Pexidartinib hydrochloride (JAN/USAN)  <US>
- D00354  Lamotrigine (JAN/USP/INN)  <JP/US>
